Validoxylamine A + UDP-glucose <=> Validamycin A + UDP
KEGG reaction R11241

## Equation
Validoxylamine A + UDP-glucose <=> Validamycin A + UDP

## Compounds
* UDP (C00015, C9H14N2O12P2)
* UDP-glucose (C00029, C15H24N2O17P2)
* Validamycin A (C12112, C20H35NO13)
* Validoxylamine A (C17700, C14H25NO8)

## Substrate-product pairs
* Validamycin A / Validoxylamine A (RC00049)

## Pathways
* Acarbose and validamycin biosynthesis (map00525)
* Metabolic pathways (map01100)
* Biosynthesis of secondary metabolites (map01110)

## Modules
* Validamycin A biosynthesis, sedoheptulopyranose-7P => validamycin A (M00815)

## Enzymes
* validoxylamine A glucosyltransferase (EC 2.4.1.338)

## Orthologs
* validoxylamine A glucosyltransferase (valG, K20438)

## Cross-references
* RHEA: 49391

## References
* Asamizu S et al. Pseudoglycosyltransferase catalyzes nonglycosidic C-N coupling in validamycin a biosynthesis. J Am Chem Soc 133:12124-35 (2011) PMID:21766819
